Thomas2009_Buchnera_a_FBA (BioModels MODEL7434234848)

Publication: PMID 19232131

This is the flux balance model from:
A fragile metabolic network adapted for cooperation in the symbiotic bacterium Buchnera aphidicola.
Thomas GH, Zucker J, Macdonald SJ, Sorokin A, Goryanin I, Douglas AE.: BMC Syst Biol. 2009 Feb 21;3(1):24. pubmedID: 19232131 , doi: 10.1186/1752-0509-3-24
Abstract:
Background: In silico analyses provide valuable insight into the biology of obligately intracellular pathogens and symbionts with small genomes. There is a particular opportunity to apply systems level tools developed for the model bacterium Escherichia coli to study the evolution and function of symbiotic bacteria which are metabolically specialised to overproduce specific nutrients for their host and, remarkably, have a gene complement that is asubset ofthe E. coli genome.
Results: We have reconstructed and analysed the metabolic network of the gamma-proteobacterium Buchnera aphidicola (symbiont of the pea aphid) as a model for using systems-level approaches to discover key traits of symbionts with small genomes. The metabolic network is extremely fragile with >90 % of thereactions essential for viability in silico; and it is structured so that the bacterium cannot grow without producing the essential amino acid, histidine, which is released to the insect host. Further, the amount of essential amino acid produced by the bacterium in silico can be controlledby host supply of carbon and nitrogen substrates.
Conclusions: This systems-level analysis predicts that the fragility of the bacterial metabolic network renders the symbiotic bacterium intolerant of drastic environmental fluctuations, while the coupling of histidine production to growth prevents the bacterium from exploiting host nutrients without reciprocating. These metabolic traits underpin the sustained nutritional contribution of B. aphidicola to the host and, together with the impact of host-derived substrates on the profile of nutrients released from the bacteria, point to a dominant role of the host in controlling the symbiosis. Systems level analysis of other taxa will establish the generality of these traits among symbiotic bacteria with reduced genomes.

Compartments: CCO-PERIPLASM; CCO-CYTOSOL; CCO-EXTRACELLULAR

Species
- acglu: in CCO-CYTOSOL
- atp: in CCO-CYTOSOL
- acg5p: in CCO-CYTOSOL
- adp: in CCO-CYTOSOL
- accoa: in CCO-CYTOSOL
- glu-L: symbol glu_L; in CCO-CYTOSOL; fixed
- coa: in CCO-CYTOSOL
- h: in CCO-CYTOSOL
- 2obut: symbol _2obut; in CCO-CYTOSOL
- pyr: in CCO-CYTOSOL
- 2ahbut: symbol _2ahbut; in CCO-CYTOSOL
- co2: in CCO-CYTOSOL; fixed
- ac: in CCO-CYTOSOL; fixed
- actp: in CCO-CYTOSOL
- alac-S: symbol alac_S; in CCO-CYTOSOL
- acorn: in CCO-CYTOSOL
- h2o: in CCO-CYTOSOL; fixed
- orn: in CCO-CYTOSOL
- acg5sa: in CCO-CYTOSOL
- akg: in CCO-CYTOSOL; fixed
- apoACP: in CCO-CYTOSOL; fixed
- ACP: in CCO-CYTOSOL
- pap: in CCO-CYTOSOL
- amp: in CCO-CYTOSOL
- amet: in CCO-CYTOSOL
- ametam: in CCO-CYTOSOL
- aps: in CCO-CYTOSOL
- paps: in CCO-CYTOSOL
- dcamp: in CCO-CYTOSOL
- fum: in CCO-CYTOSOL; fixed
- 25aics: symbol _25aics; in CCO-CYTOSOL
- aicar: in CCO-CYTOSOL
- asp-L: symbol asp_L; in CCO-CYTOSOL; fixed
- gtp: in CCO-CYTOSOL
- imp: in CCO-CYTOSOL
- gdp: in CCO-CYTOSOL
- pi: in CCO-CYTOSOL
- nadph: in CCO-CYTOSOL
- nadp: in CCO-CYTOSOL
- ahcys: in CCO-CYTOSOL
- ade: in CCO-CYTOSOL; fixed
- rhcys: in CCO-CYTOSOL; fixed
- 10fthf: symbol _10fthf; in CCO-CYTOSOL
- fprica: in CCO-CYTOSOL
- thf: in CCO-CYTOSOL
- 8aonn: symbol _8aonn; in CCO-CYTOSOL; fixed
- amob: in CCO-CYTOSOL; fixed
- dann: in CCO-CYTOSOL
- anth: in CCO-CYTOSOL
- prpp: in CCO-CYTOSOL
- ppi: in CCO-CYTOSOL
- pran: in CCO-CYTOSOL
- chor: in CCO-CYTOSOL
- gln-L: symbol gln_L; in CCO-CYTOSOL; fixed
- 5apru: symbol _5apru; in CCO-CYTOSOL
- 5aprbu: symbol _5aprbu; in CCO-CYTOSOL
- argsuc: in CCO-CYTOSOL
- arg-L: symbol arg_L; in CCO-CYTOSOL; fixed
- citr-L: symbol citr_L; in CCO-CYTOSOL
- 4pasp: symbol _4pasp; in CCO-CYTOSOL
- aspsa: in CCO-CYTOSOL
- cbp: in CCO-CYTOSOL
- cbasp: in CCO-CYTOSOL
- prbatp: in CCO-CYTOSOL
- h_p: in CCO-PERIPLASM
- cys-L: symbol cys_L; in CCO-CYTOSOL; fixed
- dtbt: in CCO-CYTOSOL
- ala-L: symbol ala_L; in CCO-CYTOSOL; fixed
- btn: in CCO-CYTOSOL
- hco3: in CCO-CYTOSOL
- 4c2me: symbol _4c2me; in CCO-CYTOSOL
- 2p4c2me: symbol _2p4c2me; in CCO-CYTOSOL
- pphn: in CCO-CYTOSOL
- 3psme: symbol _3psme; in CCO-CYTOSOL
- pg_EC: in CCO-CYTOSOL; fixed
- clpn_EC: in CCO-CYTOSOL
- glyc: in CCO-CYTOSOL; fixed
- utp: in CCO-CYTOSOL
- ctp: in CCO-CYTOSOL
- acser: in CCO-CYTOSOL
- h2s: in CCO-CYTOSOL
- o2: in CCO-CYTOSOL; fixed
- q8h2: in CCO-CYTOSOL
- q8: in CCO-CYTOSOL
- 26dap-M: symbol _26dap_M; in CCO-CYTOSOL
- lys-L: symbol lys_L; in CCO-CYTOSOL; fixed
- 26dap-LL: symbol _26dap_LL; in CCO-CYTOSOL
- ru5p-D: symbol ru5p_D; in CCO-CYTOSOL
- db4p: in CCO-CYTOSOL
- for: in CCO-CYTOSOL; fixed
- dctp: in CCO-CYTOSOL
- dutp: in CCO-CYTOSOL
- nh4: in CCO-CYTOSOL; fixed
- e4p: in CCO-CYTOSOL
- pep: in CCO-CYTOSOL
- 2dda7p: symbol _2dda7p; in CCO-CYTOSOL
- 23dhmb: symbol _23dhmb; in CCO-CYTOSOL
- 3mob: symbol _3mob; in CCO-CYTOSOL
- 23dhmp: symbol _23dhmp; in CCO-CYTOSOL
- 3mop: symbol _3mop; in CCO-CYTOSOL
- 23dhdp: symbol _23dhdp; in CCO-CYTOSOL
- thdp: in CCO-CYTOSOL
- dhf: in CCO-CYTOSOL
- dhpt: in CCO-CYTOSOL; fixed
- dhor-S: symbol dhor_S; in CCO-CYTOSOL
- orot: in CCO-CYTOSOL
- 25drapp: symbol _25drapp; in CCO-CYTOSOL
- 3dhq: symbol _3dhq; in CCO-CYTOSOL
- 3dhsk: symbol _3dhsk; in CCO-CYTOSOL
- dmpp: in CCO-CYTOSOL
- ipdp: in CCO-CYTOSOL
- grdp: in CCO-CYTOSOL
- h2mb4p: in CCO-CYTOSOL
- nadh: in CCO-CYTOSOL
- nad: in CCO-CYTOSOL
- dpcoa: in CCO-CYTOSOL
- 2dhp: symbol _2dhp; in CCO-CYTOSOL
- pant-R: symbol pant_R; in CCO-CYTOSOL
- dtmp: in CCO-CYTOSOL
- dtdp: in CCO-CYTOSOL
- dump: in CCO-CYTOSOL
- dxyl5p: in CCO-CYTOSOL
- 2me4p: symbol _2me4p; in CCO-CYTOSOL
- g3p: in CCO-CYTOSOL
- 5mtr: symbol _5mtr; in CCO-CYTOSOL; fixed
- Biomass: in CCO-CYTOSOL; fixed
- cmp: in CCO-CYTOSOL; fixed
- gly: in CCO-CYTOSOL; fixed
- his-L: symbol his_L; in CCO-CYTOSOL; fixed
- ile-L: symbol ile_L; in CCO-CYTOSOL; fixed
- leu-L: symbol leu_L; in CCO-CYTOSOL; fixed
- met-L: symbol met_L; in CCO-CYTOSOL; fixed
- phe-L: symbol phe_L; in CCO-CYTOSOL; fixed
- thr-L: symbol thr_L; in CCO-CYTOSOL; fixed
- trp-L: symbol trp_L; in CCO-CYTOSOL; fixed
- val-L: symbol val_L; in CCO-CYTOSOL; fixed
- 2pg: symbol _2pg; in CCO-CYTOSOL
- adn: in CCO-CYTOSOL; fixed
- pi_p: in CCO-PERIPLASM; fixed
- succ: in CCO-CYTOSOL; fixed
- fdp: in CCO-CYTOSOL
- dhap: in CCO-CYTOSOL
- fmn: in CCO-CYTOSOL
- fad: in CCO-CYTOSOL
- fmnh2: in CCO-CYTOSOL
- gam1p: in CCO-CYTOSOL
- acgam1p: in CCO-CYTOSOL
- g6p: in CCO-CYTOSOL
- 6pgl: symbol _6pgl; in CCO-CYTOSOL
- 13dpg: symbol _13dpg; in CCO-CYTOSOL
- f6p: in CCO-CYTOSOL
- gam6p: in CCO-CYTOSOL
- ser-L: symbol ser_L; in CCO-CYTOSOL; fixed
- mlthf: in CCO-CYTOSOL
- gmp: in CCO-CYTOSOL
- glc-D_p: symbol glc_D_p; in CCO-PERIPLASM; fixed
- glucys: in CCO-CYTOSOL
- glu-D: symbol glu_D; in CCO-CYTOSOL
- gmhep1p: in CCO-CYTOSOL
- adphep-D,D: symbol adphep_D_D; in CCO-CYTOSOL
- gmhep7p: in CCO-CYTOSOL
- gmhep17bp: in CCO-CYTOSOL
- 6pgc: symbol _6pgc; in CCO-CYTOSOL
- frdp: in CCO-CYTOSOL
- gthrd: in CCO-CYTOSOL
- gua: in CCO-CYTOSOL
- pheme: in CCO-CYTOSOL; fixed
- hemeO: in CCO-CYTOSOL
- histd: in CCO-CYTOSOL
- hisp: in CCO-CYTOSOL
- hom-L: symbol hom_L; in CCO-CYTOSOL
- phom: in CCO-CYTOSOL
- imacp: in CCO-CYTOSOL
- hxan: in CCO-CYTOSOL
- prlp: in CCO-CYTOSOL
- eig3p: in CCO-CYTOSOL
- 2cpr5p: symbol _2cpr5p; in CCO-CYTOSOL
- 3ig3p: symbol _3ig3p; in CCO-CYTOSOL
- 3c2hmp: symbol _3c2hmp; in CCO-CYTOSOL
- 3c4mop: symbol _3c4mop; in CCO-CYTOSOL
- 2ippm: symbol _2ippm; in CCO-CYTOSOL
- 3c3hmp: symbol _3c3hmp; in CCO-CYTOSOL
- 4mop: symbol _4mop; in CCO-CYTOSOL
- mnl1p: in CCO-CYTOSOL
- 2mecdp: symbol _2mecdp; in CCO-CYTOSOL
- 5mthf: symbol _5mthf; in CCO-CYTOSOL
- hcys-L: symbol hcys_L; in CCO-CYTOSOL; fixed
- mnl_p: in CCO-PERIPLASM; fixed
- uaagmda: in CCO-CYTOSOL
- murein5p5p_p: in CCO-PERIPLASM
- udcpdp: in CCO-CYTOSOL
- 5mta: symbol _5mta; in CCO-CYTOSOL
- methf: in CCO-CYTOSOL
- dnad: in CCO-CYTOSOL
- nac: in CCO-CYTOSOL; fixed
- nicrnt: in CCO-CYTOSOL
- udp: in CCO-CYTOSOL
- cdp: in CCO-CYTOSOL
- dttp: in CCO-CYTOSOL
- dgdp: in CCO-CYTOSOL
- dgtp: in CCO-CYTOSOL
- dudp: in CCO-CYTOSOL
- dcdp: in CCO-CYTOSOL
- dadp: in CCO-CYTOSOL
- datp: in CCO-CYTOSOL
- orot5p: in CCO-CYTOSOL
- ump: in CCO-CYTOSOL
- ala-B: symbol ala_B; in CCO-CYTOSOL; fixed
- pnto-R: symbol pnto_R; in CCO-CYTOSOL
- udcpp: in CCO-CYTOSOL
- ugmda: in CCO-CYTOSOL
- uagmda: in CCO-CYTOSOL
- trdrd: in CCO-CYTOSOL
- so3: in CCO-CYTOSOL
- trdox: in CCO-CYTOSOL
- 3pg: symbol _3pg; in CCO-CYTOSOL
- phpyr: in CCO-CYTOSOL
- 4r5au: symbol _4r5au; in CCO-CYTOSOL
- prbamp: in CCO-CYTOSOL
- prfp: in CCO-CYTOSOL
- r5p: in CCO-CYTOSOL
- skm5p: in CCO-CYTOSOL
- pan4p: in CCO-CYTOSOL; fixed
- r1p: in CCO-CYTOSOL
- dad-2: symbol dad_2; in CCO-CYTOSOL
- 2dr1p: symbol _2dr1p; in CCO-CYTOSOL
- gsn: in CCO-CYTOSOL; fixed
- dgsn: in CCO-CYTOSOL
- ins: in CCO-CYTOSOL
- din: in CCO-CYTOSOL
- ribflv: in CCO-CYTOSOL
- dmlz: in CCO-CYTOSOL
- xu5p-D: symbol xu5p_D; in CCO-CYTOSOL
- s7p: in CCO-CYTOSOL
- so4: in CCO-CYTOSOL; fixed
- sl26da: in CCO-CYTOSOL
- sl2a6o: in CCO-CYTOSOL
- dscl: in CCO-CYTOSOL
- scl: in CCO-CYTOSOL
- fe2: in CCO-CYTOSOL; fixed
- sheme: in CCO-CYTOSOL
- skm: in CCO-CYTOSOL
- ptrc: in CCO-CYTOSOL; fixed
- spmd: in CCO-CYTOSOL
- succoa: in CCO-CYTOSOL
- thmmp: in CCO-CYTOSOL; fixed
- thmpp: in CCO-CYTOSOL
- uamag: in CCO-CYTOSOL
- ugmd: in CCO-CYTOSOL
- uacgam: in CCO-CYTOSOL
- uaccg: in CCO-CYTOSOL
- uama: in CCO-CYTOSOL
- uamr: in CCO-CYTOSOL
- alaala: in CCO-CYTOSOL; fixed
- uppg3: in CCO-CYTOSOL; fixed

Reactions
1. ACGK: acglu + atp => acg5p + adp
2. ACGS: accoa + glu-L => acglu + coa + h
3. ACHBS: 2obut + h + pyr => 2ahbut + co2
4. ACKr: ac + atp <=> actp + adp
5. ACLS: h + 2 pyr => alac-S + co2
6. ACODA: acorn + h2o => ac + orn
7. ACOTA: acg5sa + glu-L <=> acorn + akg
8. ACPS1: apoACP + coa => ACP + h + pap
9. ADK1: amp + atp <=> 2 adp
10. ADMDCr: amet + h <=> ametam + co2
11. ADSK: aps + atp => adp + h + paps
12. ADSL1r: dcamp <=> amp + fum
13. ADSL2r: 25aics <=> aicar + fum
14. ADSS: asp-L + gtp + imp => dcamp + gdp + 2 h + pi
15. AGPR: acg5p + h + nadph <=> acg5sa + nadp + pi
16. AHCYSNS: ahcys + h2o => ade + rhcys
17. AICART: 10fthf + aicar <=> fprica + thf
18. AMAOTr: 8aonn + amet <=> amob + dann
19. ANPRT: anth + prpp => ppi + pran
20. ANS: chor + gln-L => anth + glu-L + h + pyr
21. APRAUR: 5apru + h + nadph => 5aprbu + nadp
22. ARGSL: argsuc <=> arg-L + fum
23. ARGSS: asp-L + atp + citr-L => amp + argsuc + h + ppi
24. ASAD: 4pasp + h + nadph <=> aspsa + nadp + pi
25. ASPCT: asp-L + cbp => cbasp + h + pi
26. ASPK: asp-L + atp <=> 4pasp + adp
27. ATPPRT: atp + prpp => ppi + prbatp
28. ATPS4rpp: adp + 4 h_p + pi <=> atp + 3 h + h2o
29. BPNT: h2o + pap => amp + pi
30. BTS2: cys-L + dtbt <=> ala-L + btn + 2 h
31. CBPS: 2 atp + gln-L + h2o + hco3 => 2 adp + cbp + glu-L + 2 h + pi
32. CDPMEK: 4c2me + atp => 2p4c2me + adp + h
33. CHORM: chor => pphn
34. CHORS: 3psme => chor + pi
35. CLPNS_EC: 2 pg_EC <=> clpn_EC + glyc
36. CTPS2: atp + gln-L + h2o + utp => adp + ctp + glu-L + 2 h + pi
37. CYSS: acser + h2s => ac + cys-L + h
38. CYTBO3pp: 25 h + 5 o2 + 10 q8h2 => 25 h_p + 10 h2o + 10 q8
39. DAPDC: 26dap-M + h => co2 + lys-L
40. DAPE: 26dap-LL <=> 26dap-M
41. DB4PS: ru5p-D => db4p + for + h
42. DBTS: atp + co2 + dann => adp + dtbt + 3 h + pi
43. DCTPD: dctp + h + h2o => dutp + nh4
44. DDPA: e4p + h2o + pep => 2dda7p + pi
45. DF_co2(c): (nothing) => co2
46. DF_h2o(c): (nothing) => h2o
47. DF_o2(c): (nothing) => o2
48. DHAD1: 23dhmb => 3mob + h2o
49. DHAD2: 23dhmp => 3mop + h2o
50. DHDPRy: 23dhdp + h + nadph => nadp + thdp
51. DHDPS: aspsa + pyr => 23dhdp + h + 2 h2o
52. DHFR: dhf + h + nadph <=> nadp + thf
53. DHFS: atp + dhpt + glu-L => adp + dhf + h + pi
54. DHORD2: dhor-S + q8 => orot + q8h2
55. DHORTS: cbasp + h <=> dhor-S + h2o
56. DHPPDA2: 25drapp + h + h2o => 5apru + nh4
57. DHQD: 3dhq <=> 3dhsk + h2o
58. DHQS: 2dda7p => 3dhq + pi
59. DMATT: dmpp + ipdp => grdp + ppi
60. DMPPS: h + h2mb4p + nadh => dmpp + h2o + nad
61. DPCOAK: atp + dpcoa => adp + coa + h
62. DPR: 2dhp + h + nadph => nadp + pant-R
63. DTMPK: atp + dtmp <=> adp + dtdp
64. DUTPDP: dutp + h2o => dump + h + ppi
65. DXPRIi: dxyl5p + h + nadph => 2me4p + nadp
66. DXPS: g3p + h + pyr => co2 + dxyl5p
67. EF_5mtr(c): 5mtr => (nothing)
68. EF_Biomass(c): Biomass => (nothing)
69. EF_ac(c): ac => (nothing)
70. EF_akg(c): akg => (nothing)
71. EF_amob(c): amob => (nothing)
72. EF_arg-L(c): arg-L => (nothing)
73. EF_cmp(c): cmp => (nothing)
74. EF_cys-L(c): cys-L => (nothing)
75. EF_for(c): for => (nothing)
76. EF_fum(c): fum => (nothing)
77. EF_gly(c): gly => (nothing)
78. EF_his-L(c): his-L => (nothing)
79. EF_ile-L(c): ile-L => (nothing)
80. EF_leu-L(c): leu-L => (nothing)
81. EF_lys-L(c): lys-L => (nothing)
82. EF_met-L(c): met-L => (nothing)
83. EF_phe-L(c): phe-L => (nothing)
84. EF_rhcys(c): rhcys => (nothing)
85. EF_thr-L(c): thr-L => (nothing)
86. EF_trp-L(c): trp-L => (nothing)
87. EF_val-L(c): val-L => (nothing)
88. ENO: 2pg => h2o + pep
89. EN_apoACP: (nothing) => apoACP
90. EX_ade(c): (nothing) => ade
91. EX_adn(c): (nothing) => adn
92. EX_dhpt(c): (nothing) => dhpt
93. EX_glyc_EC(c): glyc => (nothing)
94. EX_nh4(c): (nothing) => nh4
95. EX_pi(p): (nothing) => pi_p
96. EX_succ(c): (nothing) => succ
97. FBA: fdp <=> dhap + g3p
98. FMNAT: atp + fmn + h => fad + ppi
99. FMNRED: fmn + nadph <=> fmnh2 + nadp
100. G1PACT: accoa + gam1p => acgam1p + coa + h
101. G6PDH2r: g6p + nadp <=> 6pgl + h + nadph
102. GAPD: g3p + nad + pi <=> 13dpg + h + nadh
103. GF6PTA: f6p + gln-L => gam6p + glu-L
104. GHMT2r: ser-L + thf <=> gly + h2o + mlthf
105. GK1: atp + gmp <=> adp + gdp
106. GLCptspp: glc-D_p + pep => g6p + pyr
107. GLUCYS: atp + cys-L + glu-L => adp + glucys + h + pi
108. GLUR: glu-D <=> glu-L
109. GMHEPAT: atp + gmhep1p + h => adphep-D,D + ppi
110. GMHEPK: atp + gmhep7p => adp + gmhep17bp + h
111. GMPR: gmp + 2 h + nadph => imp + nadp + nh4
112. GND: 6pgc + nadp => co2 + nadph + ru5p-D
113. GRTT: grdp + ipdp => frdp + ppi
114. GTHS: atp + glucys + gly => adp + gthrd + h + pi
115. GTPCII2: gtp + 3 h2o => 25drapp + for + 2 h + ppi
116. GUAPRT: gua + prpp => gmp + ppi
117. HCO3E: co2 + h2o <=> h + hco3
118. HEMEOS: frdp + h2o + pheme => hemeO + ppi
119. HISTD: h2o + histd + 2 nad => 3 h + his-L + 2 nadh
120. HISTP: h2o + hisp => histd + pi
121. HSDy: aspsa + h + nadph <=> hom-L + nadp
122. HSK: atp + hom-L => adp + h + phom
123. HSTPT: glu-L + imacp => akg + hisp
124. HXPRT: hxan + prpp => imp + ppi
125. IG3PS: gln-L + prlp => aicar + eig3p + glu-L + h
126. IGPDH: eig3p => h2o + imacp
127. IGPS: 2cpr5p + h => 3ig3p + co2 + h2o
128. ILETA: 3mop + glu-L <=> akg + ile-L
129. IMPC: fprica <=> h2o + imp
130. IPDPS: h + h2mb4p + nadh => h2o + ipdp + nad
131. IPMD: 3c2hmp + nad => 3c4mop + h + nadh
132. IPPMIa: 2ippm + h2o <=> 3c2hmp
133. IPPMIb: 3c3hmp <=> 2ippm + h2o
134. IPPS: 3mob + accoa + h2o => 3c3hmp + coa + h
135. KARA1: alac-S + h + nadph <=> 23dhmb + nadp
136. KARA2: 2ahbut + h + nadph <=> 23dhmp + nadp
137. LEUTAi: 4mop + glu-L => akg + leu-L
138. M1PD: mnl1p + nad <=> f6p + h + nadh
139. MECDPDH: 2mecdp + h => h2mb4p + h2o
140. MECDPS: 2p4c2me => 2mecdp + cmp
141. MEPCT: 2me4p + ctp + h => 4c2me + ppi
142. METAT: atp + h2o + met-L => amet + pi + ppi
143. METS: 5mthf + hcys-L => h + met-L + thf
144. MNLptspp: mnl_p + pep => mnl1p + pyr
145. MOHMT: 3mob + h2o + mlthf => 2dhp + thf
146. MPTG: 2 uaagmda => 2 h + murein5p5p_p + 2 udcpdp
147. MTAN: 5mta + h2o => 5mtr + ade
148. MTHFC: h2o + methf <=> 10fthf + h
149. MTHFD: mlthf + nadp <=> methf + nadph
150. MTHFR2: 2 h + mlthf + nadh => 5mthf + nad
151. NADH6pp: 45 h + 10 nadh + 10 q8 => 35 h_p + 10 nad + 10 q8h2
152. NADK: atp + nad => adp + h + nadp
153. NADS1: atp + dnad + nh4 => amp + h + nad + ppi
154. NAMNPP: atp + h2o + nac + prpp => adp + nicrnt + pi + ppi
155. NDPK1: atp + gdp <=> adp + gtp
156. NDPK2: atp + udp <=> adp + utp
157. NDPK3: atp + cdp <=> adp + ctp
158. NDPK4: atp + dtdp <=> adp + dttp
159. NDPK5: atp + dgdp <=> adp + dgtp
160. NDPK6: atp + dudp <=> adp + dutp
161. NDPK7: atp + dcdp <=> adp + dctp
162. NDPK8: atp + dadp <=> adp + datp
163. NNATr: atp + h + nicrnt <=> dnad + ppi
164. OCBT: cbp + orn <=> citr-L + h + pi
165. OMCDC: 3c4mop + h => 4mop + co2
166. OMPDC: h + orot5p => co2 + ump
167. ORPT: orot + prpp <=> orot5p + ppi
168. PANTS: ala-B + atp + pant-R => amp + h + pnto-R + ppi
169. PAPPT3: udcpp + ugmda => uagmda + ump
170. PAPSR: paps + trdrd => 2 h + pap + so3 + trdox
171. PDH: coa + nad + pyr => accoa + co2 + nadh
172. PFK: atp + f6p => adp + fdp + h
173. PGAMT: gam1p <=> gam6p
174. PGI: g6p <=> f6p
175. PGK: 13dpg + adp <=> 3pg + atp
176. PGL: 6pgl + h2o => 6pgc + h
177. PGM: 3pg <=> 2pg
178. PHETA1: akg + phe-L <=> glu-L + phpyr
179. PIt2rpp: h_p + pi_p <=> h + pi
180. PMDPHT: 5aprbu + h2o => 4r5au + pi
181. PPA: h2o + ppi => h + 2 pi
182. PPNDH: h + pphn => co2 + h2o + phpyr
183. PRAIi: pran => 2cpr5p
184. PRAMPC: h2o + prbamp => prfp
185. PRATPP: h2o + prbatp => h + ppi + prbamp
186. PRMICI: prfp <=> prlp
187. PRPPS: atp + r5p => amp + h + prpp
188. PSCVT: pep + skm5p <=> 3psme + pi
189. PTAr: accoa + pi <=> actp + coa
190. PTPATi: atp + h + pan4p => dpcoa + ppi
191. PUNP1: adn + pi <=> ade + r1p
192. PUNP2: dad-2 + pi <=> 2dr1p + ade
193. PUNP3: gsn + pi <=> gua + r1p
194. PUNP4: dgsn + pi <=> 2dr1p + gua
195. PUNP5: ins + pi <=> hxan + r1p
196. PUNP6: din + pi <=> 2dr1p + hxan
197. PYK: adp + h + pep => atp + pyr
198. RBFK: atp + ribflv => adp + fmn + h
199. RBFSa: 4r5au + db4p => dmlz + 2 h2o + pi
200. RBFSb: 2 dmlz => 4r5au + ribflv
201. RNDR1: adp + trdrd => dadp + h2o + trdox
202. RNDR2: gdp + trdrd => dgdp + h2o + trdox
203. RNDR3: cdp + trdrd => dcdp + h2o + trdox
204. RNDR4: trdrd + udp => dudp + h2o + trdox
205. RPE: ru5p-D <=> xu5p-D
206. RPI: ru5p-D <=> r5p
207. S7PI: s7p => gmhep7p
208. SADT2: atp + gtp + h2o + so4 => aps + gdp + pi + ppi
209. SDPDS: h2o + sl26da => 26dap-LL + succ
210. SDPTA: glu-L + sl2a6o <=> akg + sl26da
211. SERAT: accoa + ser-L <=> acser + coa
212. SHCHD2: dscl + nad => h + nadh + scl
213. SHCHF: fe2 + scl => 3 h + sheme
214. SHK3Dr: 3dhsk + h + nadph <=> nadp + skm
215. SHKK: atp + skm => adp + h + skm5p
216. SPMS: ametam + ptrc => 5mta + h + spmd
217. SULR: 5 h + 3 nadph + so3 <=> 3 h2o + h2s + 3 nadp
218. TALA: g3p + s7p <=> e4p + f6p
219. TEST_AKGDH: akg + coa + nad => co2 + nadh + succoa
220. THDPS: h2o + succoa + thdp => coa + sl2a6o
221. THRD_L: thr-L => 2obut + nh4
222. THRS: h2o + phom => pi + thr-L
223. TKT1: r5p + xu5p-D <=> g3p + s7p
224. TKT2: e4p + xu5p-D <=> f6p + g3p
225. TMDS: dump + mlthf => dhf + dtmp
226. TMPK: atp + thmmp => adp + thmpp
227. TPI: dhap <=> g3p
228. TRDR: h + nadph + trdox => nadp + trdrd
229. TRPS1: 3ig3p + ser-L => g3p + h2o + trp-L
230. UAAGDS: 26dap-M + atp + uamag => adp + h + pi + ugmd
231. UAGCVT: pep + uacgam => pi + uaccg
232. UAGDP: acgam1p + h + utp => ppi + uacgam
233. UAGPT3: uacgam + uagmda => h + uaagmda + udp
234. UAMAGS: atp + glu-D + uama => adp + h + pi + uamag
235. UAMAS: ala-L + atp + uamr => adp + h + pi + uama
236. UAPGR: h + nadph + uaccg => nadp + uamr
237. UDCPDP: h2o + udcpdp => h + pi + udcpp
238. UDCPDPS: frdp + 8 ipdp => 8 ppi + udcpdp
239. UGMDDS: alaala + atp + ugmd => adp + h + pi + ugmda
240. UMPK: atp + ump <=> adp + udp
241. UPP3MT: 2 amet + uppg3 => 2 ahcys + dscl + h
242. UP_8aonn: (nothing) => 8aonn
243. UP_ala-B: (nothing) => ala-B
244. UP_ala-L(c): (nothing) => ala-L
245. UP_alaala: (nothing) => alaala
246. UP_asp-L(c): (nothing) => asp-L
247. UP_fe2: (nothing) => fe2
248. UP_glc-D(p): (nothing) => glc-D_p
249. UP_gln-L(c): (nothing) => gln-L
250. UP_glu-L(c): (nothing) => glu-L
251. UP_gsn(c): (nothing) => gsn
252. UP_hcys-L(c): (nothing) => hcys-L
253. UP_mnl(p): (nothing) => mnl_p
254. UP_nac: (nothing) => nac
255. UP_pan4p: (nothing) => pan4p
256. UP_pg_EC(c): (nothing) => pg_EC
257. UP_pheme: (nothing) => pheme
258. UP_ptrc: (nothing) => ptrc
259. UP_ser-L(c): (nothing) => ser-L
260. UP_so4(c): (nothing) => so4
261. UP_thmmp: (nothing) => thmmp
262. UP_uppg3: (nothing) => uppg3
263. VALTA: 3mob + glu-L <=> akg + val-L
264. VGRO: 0.001 ribflv + 5e-05 ACP + 5e-05 udcpdp + 5e-05 thf + 5e-05 fmnh2 + 0.00645 clpn_EC + 5e-05 pnto-R + 5e-05 gthrd + 5e-05 thmpp + 5e-05 sheme + 5e-05 btn + 5e-05 hemeO + 0.203 gtp + 0.126 ctp + 0.136 utp + 0.0276 murein5p5p_p + 0.013297 dctp + 0.332 phe-L + 0.468 ile-L + 0.115384 his-L + 0.571929 lys-L + 0.239 met-L + 0.807547 leu-L + 0.364935 arg-L + 0.482 thr-L + 0.069 trp-L + 0.60909 val-L + 0.087 cys-L + 0.582 gly + 0.007 spmd + 1e-05 fad + 0.013297 dgtp + 0.036803 dttp + 0.036803 datp + 45.7318 atp + 0.001 amp + 0.00215 nad + 5e-05 nadh + 0.00013 nadp + 0.0004 nadph + 6e-06 coa + 5e-05 accoa + 3e-06 succoa => 45.5628 pi + 0.7302 ppi + 0.33333 Biomass + 45.5608 adp